Pathway figure: Simplified overview of the biosynthetic pathway leading from ceramide to sphingosine-1-phosphate (S1P) and structure of carmofur
Paper: Discovery of New Acid Ceramidase-Targeted Acyclic 5-Alkynyl and 5-Heteroaryl Uracil Nucleosides. Andrijana Meščić, et al. ACS Med Chem Lett. 2015 Nov 12;6(11):1150-1155. PMC4645252, F1
